PathWhiz transport with no transporter recorded (Mus musculus)

PE(18:3(6Z,9Z,12Z)/24:0): Mitochondrial Inner Membrane => Mitochondrial membrane
PE(18:3(6Z,9Z,12Z)/24:0): Endoplasmic Reticulum Membrane => Mitochondrial membrane
PC(18:3(6Z,9Z,12Z)/24:0): Endoplasmic Reticulum Membrane <=> Mitochondrial membrane
PE(18:3(6Z,9Z,12Z)/24:1(15Z)): Mitochondrial Inner Membrane => Mitochondrial membrane
PE(18:3(6Z,9Z,12Z)/24:1(15Z)): Endoplasmic Reticulum Membrane => Mitochondrial membrane
PC(18:3(6Z,9Z,12Z)/24:1(15Z)): Endoplasmic Reticulum Membrane <=> Mitochondrial membrane
PE(18:3(9Z,12Z,15Z)/18:3(9Z,12Z,15Z)): Mitochondrial Inner Membrane => Mitochondrial membrane
PE(18:3(9Z,12Z,15Z)/18:3(9Z,12Z,15Z)): Endoplasmic Reticulum Membrane => Mitochondrial membrane
PC(18:3(9Z,12Z,15Z)/18:3(9Z,12Z,15Z)): Endoplasmic Reticulum Membrane <=> Mitochondrial membrane
PE(18:3(9Z,12Z,15Z)/18:4(6Z,9Z,12Z,15Z)): Mitochondrial Inner Membrane => Mitochondrial membrane
PE(18:3(9Z,12Z,15Z)/18:4(6Z,9Z,12Z,15Z)): Endoplasmic Reticulum Membrane => Mitochondrial membrane
PC(18:3(9Z,12Z,15Z)/18:4(6Z,9Z,12Z,15Z)): Endoplasmic Reticulum Membrane <=> Mitochondrial membrane
PE(18:3(9Z,12Z,15Z)/20:0): Mitochondrial Inner Membrane => Mitochondrial membrane
PE(18:3(9Z,12Z,15Z)/20:0): Endoplasmic Reticulum Membrane => Mitochondrial membrane
PC(18:3(9Z,12Z,15Z)/20:0): Endoplasmic Reticulum Membrane <=> Mitochondrial membrane
PE(18:3(9Z,12Z,15Z)/20:1(11Z)): Mitochondrial Inner Membrane => Mitochondrial membrane
PE(18:3(9Z,12Z,15Z)/20:1(11Z)): Endoplasmic Reticulum Membrane => Mitochondrial membrane
PC(18:3(9Z,12Z,15Z)/20:1(11Z)): Endoplasmic Reticulum Membrane <=> Mitochondrial membrane
PE(18:3(9Z,12Z,15Z)/20:2(11Z,14Z)): Mitochondrial Inner Membrane => Mitochondrial membrane
PE(18:3(9Z,12Z,15Z)/20:2(11Z,14Z)): Endoplasmic Reticulum Membrane => Mitochondrial membrane
PC(18:3(9Z,12Z,15Z)/20:2(11Z,14Z)): Endoplasmic Reticulum Membrane <=> Mitochondrial membrane
PE(18:3(9Z,12Z,15Z)/20:3(5Z,8Z,11Z)): Mitochondrial Inner Membrane => Mitochondrial membrane
PE(18:3(9Z,12Z,15Z)/20:3(5Z,8Z,11Z)): Endoplasmic Reticulum Membrane => Mitochondrial membrane
PC(18:3(9Z,12Z,15Z)/20:3(5Z,8Z,11Z)): Endoplasmic Reticulum Membrane <=> Mitochondrial membrane
PE(18:3(9Z,12Z,15Z)/20:3(8Z,11Z,14Z)): Mitochondrial Inner Membrane => Mitochondrial membrane
PE(18:3(9Z,12Z,15Z)/20:3(8Z,11Z,14Z)): Endoplasmic Reticulum Membrane => Mitochondrial membrane
PC(18:3(9Z,12Z,15Z)/20:3(8Z,11Z,14Z)): Endoplasmic Reticulum Membrane <=> Mitochondrial membrane
PE(18:3(9Z,12Z,15Z)/20:4(5Z,8Z,11Z,14Z)): Mitochondrial Inner Membrane => Mitochondrial membrane
PE(18:3(9Z,12Z,15Z)/20:4(5Z,8Z,11Z,14Z)): Endoplasmic Reticulum Membrane => Mitochondrial membrane
PC(18:3(9Z,12Z,15Z)/20:4(5Z,8Z,11Z,14Z)): Endoplasmic Reticulum Membrane <=> Mitochondrial membrane
PE(18:3(9Z,12Z,15Z)/20:4(8Z,11Z,14Z,17Z)): Mitochondrial Inner Membrane => Mitochondrial membrane
PE(18:3(9Z,12Z,15Z)/20:4(8Z,11Z,14Z,17Z)): Endoplasmic Reticulum Membrane => Mitochondrial membrane
PC(18:3(9Z,12Z,15Z)/20:4(8Z,11Z,14Z,17Z)): Endoplasmic Reticulum Membrane <=> Mitochondrial membrane
PE(18:3(9Z,12Z,15Z)/20:5(5Z,8Z,11Z,14Z,17Z)): Mitochondrial Inner Membrane => Mitochondrial membrane
PE(18:3(9Z,12Z,15Z)/20:5(5Z,8Z,11Z,14Z,17Z)): Endoplasmic Reticulum Membrane => Mitochondrial membrane
PC(18:3(9Z,12Z,15Z)/20:5(5Z,8Z,11Z,14Z,17Z)): Endoplasmic Reticulum Membrane <=> Mitochondrial membrane
PE(18:3(9Z,12Z,15Z)/22:0): Mitochondrial Inner Membrane => Mitochondrial membrane
PE(18:3(9Z,12Z,15Z)/22:0): Endoplasmic Reticulum Membrane => Mitochondrial membrane
PC(18:3(9Z,12Z,15Z)/22:0): Endoplasmic Reticulum Membrane <=> Mitochondrial membrane
PE(18:3(9Z,12Z,15Z)/22:1(13Z)): Mitochondrial Inner Membrane => Mitochondrial membrane
PE(18:3(9Z,12Z,15Z)/22:1(13Z)): Endoplasmic Reticulum Membrane => Mitochondrial membrane
PC(18:3(9Z,12Z,15Z)/22:1(13Z)): Endoplasmic Reticulum Membrane <=> Mitochondrial membrane
PE(18:3(9Z,12Z,15Z)/22:2(13Z,16Z)): Mitochondrial Inner Membrane => Mitochondrial membrane
PE(18:3(9Z,12Z,15Z)/22:2(13Z,16Z)): Endoplasmic Reticulum Membrane => Mitochondrial membrane
PC(18:3(9Z,12Z,15Z)/22:2(13Z,16Z)): Endoplasmic Reticulum Membrane <=> Mitochondrial membrane
PE(18:3(9Z,12Z,15Z)/22:4(7Z,10Z,13Z,16Z)): Mitochondrial Inner Membrane => Mitochondrial membrane
PE(18:3(9Z,12Z,15Z)/22:4(7Z,10Z,13Z,16Z)): Endoplasmic Reticulum Membrane => Mitochondrial membrane
PC(18:3(9Z,12Z,15Z)/22:4(7Z,10Z,13Z,16Z)): Endoplasmic Reticulum Membrane <=> Mitochondrial membrane
PE(18:3(9Z,12Z,15Z)/22:5(4Z,7Z,10Z,13Z,16Z)): Mitochondrial Inner Membrane => Mitochondrial membrane
PE(18:3(9Z,12Z,15Z)/22:5(4Z,7Z,10Z,13Z,16Z)): Endoplasmic Reticulum Membrane => Mitochondrial membrane
PC(18:3(9Z,12Z,15Z)/22:5(4Z,7Z,10Z,13Z,16Z)): Endoplasmic Reticulum Membrane <=> Mitochondrial membrane
PE(18:3(9Z,12Z,15Z)/22:5(7Z,10Z,13Z,16Z,19Z)): Mitochondrial Inner Membrane => Mitochondrial membrane
PE(18:3(9Z,12Z,15Z)/22:5(7Z,10Z,13Z,16Z,19Z)): Endoplasmic Reticulum Membrane => Mitochondrial membrane
PC(18:3(9Z,12Z,15Z)/22:5(7Z,10Z,13Z,16Z,19Z)): Endoplasmic Reticulum Membrane <=> Mitochondrial membrane
PE(18:3(9Z,12Z,15Z)/22:6(4Z,7Z,10Z,13Z,16Z,19Z)): Mitochondrial Inner Membrane => Mitochondrial membrane
PE(18:3(9Z,12Z,15Z)/22:6(4Z,7Z,10Z,13Z,16Z,19Z)): Endoplasmic Reticulum Membrane => Mitochondrial membrane
PC(18:3(9Z,12Z,15Z)/22:6(4Z,7Z,10Z,13Z,16Z,19Z)): Endoplasmic Reticulum Membrane <=> Mitochondrial membrane
PE(18:3(9Z,12Z,15Z)/24:0): Mitochondrial Inner Membrane => Mitochondrial membrane
PE(18:3(9Z,12Z,15Z)/24:0): Endoplasmic Reticulum Membrane => Mitochondrial membrane
PC(18:3(9Z,12Z,15Z)/24:0): Endoplasmic Reticulum Membrane <=> Mitochondrial membrane
PE(18:3(9Z,12Z,15Z)/24:1(15Z)): Mitochondrial Inner Membrane => Mitochondrial membrane
PE(18:3(9Z,12Z,15Z)/24:1(15Z)): Endoplasmic Reticulum Membrane => Mitochondrial membrane
PC(18:3(9Z,12Z,15Z)/24:1(15Z)): Endoplasmic Reticulum Membrane <=> Mitochondrial membrane
PE(18:4(6Z,9Z,12Z,15Z)/18:4(6Z,9Z,12Z,15Z)): Mitochondrial Inner Membrane => Mitochondrial membrane
PE(18:4(6Z,9Z,12Z,15Z)/18:4(6Z,9Z,12Z,15Z)): Endoplasmic Reticulum Membrane => Mitochondrial membrane
PC(18:4(6Z,9Z,12Z,15Z)/18:4(6Z,9Z,12Z,15Z)): Endoplasmic Reticulum Membrane <=> Mitochondrial membrane
PE(18:4(6Z,9Z,12Z,15Z)/20:0): Mitochondrial Inner Membrane => Mitochondrial membrane
PE(18:4(6Z,9Z,12Z,15Z)/20:0): Endoplasmic Reticulum Membrane => Mitochondrial membrane
PC(18:4(6Z,9Z,12Z,15Z)/20:0): Endoplasmic Reticulum Membrane <=> Mitochondrial membrane
PE(18:4(6Z,9Z,12Z,15Z)/20:1(11Z)): Mitochondrial Inner Membrane => Mitochondrial membrane
PE(18:4(6Z,9Z,12Z,15Z)/20:1(11Z)): Endoplasmic Reticulum Membrane => Mitochondrial membrane
PC(18:4(6Z,9Z,12Z,15Z)/20:1(11Z)): Endoplasmic Reticulum Membrane <=> Mitochondrial membrane
PE(18:4(6Z,9Z,12Z,15Z)/20:2(11Z,14Z)): Mitochondrial Inner Membrane => Mitochondrial membrane
PE(18:4(6Z,9Z,12Z,15Z)/20:2(11Z,14Z)): Endoplasmic Reticulum Membrane => Mitochondrial membrane
PC(18:4(6Z,9Z,12Z,15Z)/20:2(11Z,14Z)): Endoplasmic Reticulum Membrane <=> Mitochondrial membrane
PE(18:4(6Z,9Z,12Z,15Z)/20:3(5Z,8Z,11Z)): Mitochondrial Inner Membrane => Mitochondrial membrane
PE(18:4(6Z,9Z,12Z,15Z)/20:3(5Z,8Z,11Z)): Endoplasmic Reticulum Membrane => Mitochondrial membrane
PC(18:4(6Z,9Z,12Z,15Z)/20:3(5Z,8Z,11Z)): Endoplasmic Reticulum Membrane <=> Mitochondrial membrane
PE(18:4(6Z,9Z,12Z,15Z)/20:3(8Z,11Z,14Z)): Mitochondrial Inner Membrane => Mitochondrial membrane
PE(18:4(6Z,9Z,12Z,15Z)/20:3(8Z,11Z,14Z)): Endoplasmic Reticulum Membrane => Mitochondrial membrane
PC(18:4(6Z,9Z,12Z,15Z)/20:3(8Z,11Z,14Z)): Endoplasmic Reticulum Membrane <=> Mitochondrial membrane
PE(18:4(6Z,9Z,12Z,15Z)/20:4(5Z,8Z,11Z,14Z)): Mitochondrial Inner Membrane => Mitochondrial membrane
PE(18:4(6Z,9Z,12Z,15Z)/20:4(5Z,8Z,11Z,14Z)): Endoplasmic Reticulum Membrane => Mitochondrial membrane
PC(18:4(6Z,9Z,12Z,15Z)/20:4(5Z,8Z,11Z,14Z)): Endoplasmic Reticulum Membrane <=> Mitochondrial membrane
PE(18:4(6Z,9Z,12Z,15Z)/20:4(8Z,11Z,14Z,17Z)): Mitochondrial Inner Membrane => Mitochondrial membrane
PE(18:4(6Z,9Z,12Z,15Z)/20:4(8Z,11Z,14Z,17Z)): Endoplasmic Reticulum Membrane => Mitochondrial membrane
PC(18:4(6Z,9Z,12Z,15Z)/20:4(8Z,11Z,14Z,17Z)): Endoplasmic Reticulum Membrane <=> Mitochondrial membrane
PE(18:4(6Z,9Z,12Z,15Z)/20:5(5Z,8Z,11Z,14Z,17Z)): Mitochondrial Inner Membrane => Mitochondrial membrane
PE(18:4(6Z,9Z,12Z,15Z)/20:5(5Z,8Z,11Z,14Z,17Z)): Endoplasmic Reticulum Membrane => Mitochondrial membrane
PC(18:4(6Z,9Z,12Z,15Z)/20:5(5Z,8Z,11Z,14Z,17Z)): Endoplasmic Reticulum Membrane <=> Mitochondrial membrane
PE(18:4(6Z,9Z,12Z,15Z)/22:0): Mitochondrial Inner Membrane => Mitochondrial membrane
PE(18:4(6Z,9Z,12Z,15Z)/22:0): Endoplasmic Reticulum Membrane => Mitochondrial membrane
PC(18:4(6Z,9Z,12Z,15Z)/22:0): Endoplasmic Reticulum Membrane <=> Mitochondrial membrane
PE(18:4(6Z,9Z,12Z,15Z)/22:1(13Z)): Mitochondrial Inner Membrane => Mitochondrial membrane